(4Z,7Z,10Z,13Z,16Z)-docosapentaenoyl-CoA + O2 = (2E,4Z,7Z,10Z,13Z,16Z)-docosahexaenoyl-CoA + H2O2
Rhea reaction RHEA:84735

Left side:
- (4Z,7Z,10Z,13Z,16Z)-docosapentaenoyl-CoA [(4Z,7Z,10Z,13Z,16Z)-docosapentaenoyl-CoA(4−)]: CHEBI:76368; formula C43H64N7O17P3S, charge -4; SMILES CCCCC/C=C\C/C=C\C/C=C\C/C=C\C/C=C\CCC(=O)SCCNC(=O)CCNC(=O)[C@H](O)C(C)(C)COP(=O)([O-])OP(=O)([O-])OC[C@H]1O[C@@H](n2cnc3c(N)ncnc32)[C@H](O)[C@@H]1OP(=O)([O-])[O-]
- O2 [dioxygen]: CHEBI:15379; formula O2, charge 0; SMILES O=O
Right side:
- (2E,4Z,7Z,10Z,13Z,16Z)-docosahexaenoyl-CoA [(2E,4Z,7Z,10Z,13Z,16Z)-docosahexaenoyl-CoA(4−)]: CHEBI:233775; formula C43H62N7O17P3S, charge -4; SMILES CCCCC/C=C\C/C=C\C/C=C\C/C=C\C/C=C\C=C\C(=O)SCCNC(=O)CCNC(=O)[C@H](O)C(C)(C)COP(=O)([O-])OP(=O)([O-])OC[C@H]1O[C@@H](n2cnc3c(N)ncnc32)[C@H](O)[C@@H]1OP(=O)([O-])[O-]
- H2O2 [hydrogen peroxide]: CHEBI:16240; formula H2O2, charge 0; SMILES OO
Reaction SMILES (left to right): CCCCC/C=C\C/C=C\C/C=C\C/C=C\C/C=C\CCC(=O)SCCNC(=O)CCNC(=O)[C@H](O)C(C)(C)COP(=O)([O-])OP(=O)([O-])OC[C@H]1O[C@@H](N2C=NC3=C2N=CN=C3N)[C@H](O)[C@@H]1OP(=O)([O-])[O-].O=O>>CCCCC/C=C\C/C=C\C/C=C\C/C=C\C/C=C\C=C\C(=O)SCCNC(=O)CCNC(=O)[C@H](O)C(C)(C)COP(=O)([O-])OP(=O)([O-])OC[C@H]1O[C@@H](N2C=NC3=C2N=CN=C3N)[C@H](O)[C@@H]1OP(=O)([O-])[O-].[H]OO[H]
Status: preliminary, chemically balanced.
Comment: Inferred from experimental evidence in parent RHEA:78851.
Specific form of: a long-chain 2,3-saturated fatty acyl-CoA + O2 = a long-chain (2E)-enoyl-CoA + H2O2 (RHEA:78851)

Enzymes curated in Swiss-Prot (7 proteins, 7 organisms):
- Bos taurus (Bovine): ACOX1, Peroxisomal acyl-coenzyme A oxidase 1 (Q3SZP5; physiological direction left-to-right; by similarity)
- Cavia porcellus (Guinea pig): ACOX1, Peroxisomal acyl-coenzyme A oxidase 1 (Q9Z1N0; physiological direction left-to-right; by similarity)
- Homo sapiens (Human): ACOX1, Peroxisomal acyl-coenzyme A oxidase 1 (Q15067; physiological direction left-to-right; curator inference; PMID:17458872)
- Mus musculus (Mouse): Acox1, Peroxisomal acyl-coenzyme A oxidase 1 (Q9R0H0; physiological direction left-to-right; by similarity)
- Phascolarctos cinereus (Koala): ACOX1, Peroxisomal acyl-coenzyme A oxidase 1 (Q8HYL8; physiological direction left-to-right; by similarity)
- Pongo abelii (Sumatran orangutan) (Pongo pygmaeus abelii): ACOX1, Peroxisomal acyl-coenzyme A oxidase 1 (Q5RC19; physiological direction left-to-right; by similarity)
- Rattus norvegicus (Rat): Acox1, Peroxisomal acyl-coenzyme A oxidase 1 (P07872; physiological direction left-to-right; by similarity)

Literature: PMID:35951481
